Binding of inhibitor to mitochondrial complex V leads to Mitochondrial Complex V inhibition
Key event relationship 1946, AOP-Wiki
Upstream event: Binding of inhibitor to mitochondrial complex V
Downstream event: Mitochondrial Complex V inhibition

Part of:
- Mitochondrial complex inhibition leading to liver injury (AOP 273)